Relations of Homo sapiens SNORD80 in Comparative Toxicogenomics Database, through Pathway Commons

SNORD80 is affected by 17beta-estradiol [PMID 31614463]; bisphenol A [PMID 31715268]; valproic acid [PMID 29154799].